Signed signalling graph, receptors to effectors. Organism: Homo sapiens.

- NTF3 activates (+) NTRK1 GRB2; NTRK1 MATK; NTRK1 ABL1; NGFR SORT1; NGFR ARHGDIA; NGFR TRAF6; NGFR MAGED1; NGFR PRDM4; NGFR RIPK2; NGFR IRAK3 TRAF6; NTRK2 GRB2; NTRK2 MATK; NTRK2 ABL1; NTRK3 GRB2; NTRK3 MATK; NTRK3 ABL1
- NTRK3 ABL1 activates (+) SHC2 GAB1; IRS1; SH2B2; SH2B3; PLCG1
- NTRK3 MATK activates (+) SHC2 GAB1; IRS1; SH2B2; SH2B3; PLCG1
- NTRK3 GRB2 activates (+) SHC2 GAB1; IRS1; SH2B2; SH2B3; PLCG1
- NGF activates (+) NTRK1 GRB2; NTRK1 MATK; NTRK1 ABL1; NGFR SORT1; NGFR ARHGDIA; NGFR TRAF6; NGFR MAGED1; NGFR PRDM4; NGFR RIPK2; NGFR IRAK3 TRAF6
- NTRK1 ABL1 activates (+) SHC2 GAB1; CRK FRS2; CRK KIDINS220; IRS1; SH2B2; SH2B3; PLCG1
- NTRK1 MATK activates (+) SHC2 GAB1; CRK FRS2; CRK KIDINS220; IRS1; SH2B2; SH2B3; PLCG1
- NTRK1 GRB2 activates (+) SHC2 GAB1; CRK FRS2; CRK KIDINS220; IRS1; SH2B2; SH2B3; PLCG1
- CRK KIDINS220 (any of CRK, CRKL, KIDINS220) activates (+) CRK RAPGEF1
- CRK FRS2 (any of CRK, CRKL, FRS2) activates (+) CRK RAPGEF1
- CRK RAPGEF1 (any of CRK, CRKL, RAPGEF1) activates (+) RAP1A
- RAP1A (any of RAP1A, RAP1B) activates (+) BRAF
- BRAF activates (+) MAP2K1
- BDNF activates (+) NGFR SORT1; NGFR ARHGDIA; NGFR TRAF6; NGFR MAGED1; NGFR PRDM4; NGFR RIPK2; NGFR IRAK3 TRAF6; NTRK2 GRB2; NTRK2 MATK; NTRK2 ABL1
- NTF4 activates (+) NGFR SORT1; NGFR ARHGDIA; NGFR TRAF6; NGFR MAGED1; NGFR PRDM4; NGFR RIPK2; NGFR IRAK3 TRAF6; NTRK2 GRB2; NTRK2 MATK; NTRK2 ABL1
- NTRK2 ABL1 activates (+) SHC2 GAB1; IRS1; SH2B2; SH2B3; PLCG1
- NTRK2 MATK activates (+) SHC2 GAB1; IRS1; SH2B2; SH2B3; PLCG1
- NTRK2 GRB2 activates (+) SHC2 GAB1; IRS1; SH2B2; SH2B3; PLCG1
- PLCG1 (any of PLCG1, PLCG2) activates (+) PRKCD; CALML6
- CALML6 (any of CALML6, CALML5, CALM1, CALM2, CALM3, CALML3) activates (+) CAMK4
- CAMK4 (any of CAMK4, CAMK2A, CAMK2B, CAMK2D, CAMK2G) activates (+) ATF4
- ATF4 activates (+) Biological rhythms
- PRKCD activates (+) MAP2K1
- SH2B3 (any of SH2B3, SH2B1) activates (+) GRB2 SOS1
- SH2B2 activates (+) GRB2 SOS1
- GRB2 SOS1 (any of GRB2, SOS1, SOS2) activates (+) HRAS
- IRS1 activates (+) PIK3R5 PTPN11; PIK3R5 GAB1
- SHC2 GAB1 (any of SHC2, SHC4, SHC3, SHC1, GAB1) activates (+) PIK3R5 PTPN11
- NGFR IRAK3 TRAF6 (any of NGFR, IRAK3, IRAK1, IRAK2, IRAK4, TRAF6) activates (+) CDC42; RAC1; NGFRAP1 YWHAE; IKBKB
- NGFR IRAK3 TRAF6 (any of NGFR, IRAK3, IRAK1, IRAK2, IRAK4, TRAF6) inhibits (-) RHOA; PIK3R5 PTPN11; PIK3R5 GAB1
- IKBKB activates (+) NFKBIA
- NFKBIA (any of NFKBIA, NFKBIB, NFKBIE) activates (+) NFKB1
- NFKB1 (any of NFKB1, RELA) activates (+) Apoptosis / Host-virus interaction
- NGFR RIPK2 activates (+) CDC42; RAC1; NGFRAP1 YWHAE
- NGFR RIPK2 inhibits (-) RHOA; PIK3R5 PTPN11; PIK3R5 GAB1
- NGFR PRDM4 activates (+) CDC42; RAC1; NGFRAP1 YWHAE
- NGFR PRDM4 inhibits (-) RHOA; PIK3R5 PTPN11; PIK3R5 GAB1
- NGFR MAGED1 activates (+) CDC42; RAC1; NGFRAP1 YWHAE
- NGFR MAGED1 inhibits (-) RHOA; PIK3R5 PTPN11; PIK3R5 GAB1
- NGFR TRAF6 activates (+) MAPK8; CDC42; RAC1; NGFRAP1 YWHAE
- NGFR TRAF6 inhibits (-) RHOA; ZNF274; PIK3R5 PTPN11; PIK3R5 GAB1
- ZNF274 activates (+) Transcription regulation
- NGFR ARHGDIA (any of NGFR, ARHGDIA, ARHGDIB, ARHGDIG) activates (+) RHOA; CDC42; RAC1; NGFRAP1 YWHAE
- NGFR ARHGDIA (any of NGFR, ARHGDIA, ARHGDIB, ARHGDIG) inhibits (-) PIK3R5 PTPN11; PIK3R5 GAB1
- NGFR SORT1 activates (+) CDC42; RAC1; NGFRAP1 YWHAE
- NGFR SORT1 inhibits (-) RHOA; PIK3R5 PTPN11; PIK3R5 GAB1
- RHOA activates (+) Host-virus interaction
- NGFRAP1 YWHAE activates (+) Apoptosis / Host-virus interaction
- RAC1 activates (+) MAP3K1; MAP3K5
- CDC42 activates (+) MAP3K1; MAP3K5
- MAP3K5 activates (+) MAP2K7
- MAP3K1 activates (+) MAP2K7
- MAP2K7 activates (+) MAPK8
- MAPK8 (any of MAPK8, MAPK9, MAPK10) activates (+) TP53; JUN
- JUN activates (+) Transcription regulation
- TP73 inhibits (-) TP53
- TP53 activates (+) BAX
- BAX activates (+) Apoptosis
- MAPK1 (any of MAPK1, MAPK3) activates (+) RPS6KA6; RPS6KA5
- MAPK1 (any of MAPK1, MAPK3) inhibits (-) HRAS
- RPS6KA5 activates (+) ATF4
- HRAS (any of HRAS, KRAS, NRAS) activates (+) RAF1; MAPK14; MAP3K3; PIK3R5 PTPN11; PIK3R5 GAB1
- PIK3R5 GAB1 (any of PIK3R5, PIK3CA, PIK3CB, PIK3CD, PIK3CG, PIK3R1, PIK3R2, PIK3R3, GAB1) activates (+) AKT3; PDPK1
- PIK3R5 PTPN11 (any of PIK3R5, PIK3CA, PIK3CB, PIK3CD, PIK3CG, PIK3R1, PIK3R2, PIK3R3, PTPN11) activates (+) AKT3; PDPK1
- PDPK1 activates (+) AKT3
- AKT3 (any of AKT3, AKT1, AKT2) activates (+) NFKBIA
- AKT3 (any of AKT3, AKT1, AKT2) inhibits (-) BAD; GSK3B; FOXO3
- FOXO3 activates (+) Apoptosis
- GSK3B activates (+) Biological rhythms
- BAD activates (+) Apoptosis
- MAP3K3 activates (+) MAP2K5
- MAP2K5 activates (+) MAPK7
- MAPK7 activates (+) RPS6KA6
- RPS6KA6 (any of RPS6KA6, RPS6KA1, RPS6KA2, RPS6KA3) activates (+) ATF4
- RPS6KA6 (any of RPS6KA6, RPS6KA1, RPS6KA2, RPS6KA3) inhibits (-) HRAS
- MAPK14 (any of MAPK14, MAPK11, MAPK13, MAPK12) activates (+) MAPKAPK2
- MAPKAPK2 activates (+) ATF4
- RAF1 (any of RAF1, BRAF) activates (+) MAP2K1
- MAP2K1 (any of MAP2K1, MAP2K2) activates (+) MAPK1

Genes (116): ABL1, AKT1, AKT2, AKT3, ARHGDIA, ARHGDIB, ARHGDIG, ATF4, BAD, BAX, BDNF, BEX3, BRAF, CALM1, CALM2, CALM3, CALML3, CALML5, CALML6, CAMK2A, CAMK2B, CAMK2D, CAMK2G, CAMK4, CDC42, CRK, CRKL, FOXO3, FRS2, GAB1, GRB2, GSK3B, HRAS, IKBKB, IRAK1, IRAK2, IRAK3, IRAK4, IRS1, JUN, KIDINS220, KRAS, MAGED1, MAP2K1, MAP2K2, MAP2K5, MAP2K7, MAP3K1, MAP3K3, MAP3K5, MAPK1, MAPK10, MAPK11, MAPK12, MAPK13, MAPK14, MAPK3, MAPK7, MAPK8, MAPK9, MAPKAPK2, MATK, NFKB1, NFKBIA, NFKBIB, NFKBIE, NGF, NGFR, NRAS, NTF3, NTF4, NTRK1, NTRK2, NTRK3, PDPK1, PIK3CA, PIK3CB, PIK3CD, PIK3CG, PIK3R1, PIK3R2, PIK3R3, PIK3R5, PLCG1, PLCG2, PRDM4, PRKCD, PTPN11, RAC1, RAF1, RAP1A, RAP1B, RAPGEF1, RELA, RHOA, RIPK2, RPS6KA1, RPS6KA2, RPS6KA3, RPS6KA5, RPS6KA6, SH2B1, SH2B2, SH2B3, SHC1, SHC2, SHC3, SHC4, SORT1, SOS1, SOS2, TP53, TP73, TRAF6, YWHAE, ZNF274

Pathway: Neurotrophin signaling pathway